CXCL13
Organism: Homo sapiens
Identifier: O43927
Protein name: C-X-C motif chemokine 13

Regulation collected from pathway and interaction resources:
- Signalling regulators without a cited paper, each activates CXCL13: S100A2 [Wang]
- RELB (Transcription factor RelB) induces transcription of CXCL13 [CytReg, ExTRI; PMID 15470505, 17900530, 20460684]
- NFKB2 (Nuclear factor NF-kappa-B p100 subunit) induces transcription of CXCL13 [CytReg, ExTRI; PMID 15470505, 20460684]
- AHR (Aryl hydrocarbon receptor) induces transcription of CXCL13 [CytReg, Pavlidis2021; PMID 17900530]
- AR (Androgen receptor) regulates transcription of CXCL13 [HTRIdb; PMID 20610535]
- FOXP3 (Forkhead box protein P3) regulates transcription of CXCL13 [HTRIdb; PMID 20554955]
- hsa-miR-186 targets the mRNA of CXCL13 [miRTarBase; PMID 35251568]
- Binding partners, no direction known: CCL19 [HINT, HPRD; PMID 15546958, 16678487]; EEF1G [HPRD, SPIKE; PMID 16169070]

Intercellular roles and location: extracellular, intracellular, ligand, ligand regulator, secreted